MNXR205683: reaction in the MetaNetX namespace

Reaction: 1-(1-Alkenyl)-Sn-Glycero-3-Phosphoethanolamine + H2O = 1-(1-Alkenyl)-Sn-Glycerol + phosphoethanolamine
Not balanced or not checked.
Compounds:
- 1-(1-Alkenyl)-Sn-Glycero-3-Phosphoethanolamine (MNXM1563730; vmhM:M00223), C7H15NO6P*, charge 0, SMILES [*]C=COC[C@H](O)COP(=O)(O)OCCN
- H2O (WATER; mnx:WATER), H2O, charge 0, SMILES [H]O[H]
- 1-(1-Alkenyl)-Sn-Glycerol (MNXM1563731; vmhM:M00224), C5H9O3*, charge 0, SMILES [*]/C=C\OC[C@@H](O)CO
- phosphoethanolamine (MNXM187; chebi:58190), C2H7NO4P, charge -1, SMILES [NH3+]CCOP(=O)([O-])[O-]

The same reaction in each source database:
- VMH HMR_7606: Water + 1-(1-Alkenyl)-Sn-Glycero-3-Phosphoethanolamine => h + O-phosphonatoethanaminium(1-) + 1-(1-Alkenyl)-Sn-Glycerol
